Organism: Pseudomonas sp. (strain A14)

Member: Glutathione hydrolase proenzyme, gene ggt, UniProt P36267, EC 3.4.19.13, 2.3.2.2
  an N-terminal (5-L-glutamyl)-[peptide] + an alpha-amino acid = 5-L-glutamyl amino acid + an N-terminal L-alpha-aminoacyl-[peptide] [RHEA:23904] PMID:7765305
  glutathione + H2O = L-cysteinylglycine + L-glutamate [RHEA:28807] PMID:7765305
  an S-substituted glutathione + H2O = an S-substituted L-cysteinylglycine + L-glutamate [RHEA:59468] PMID:7765305
  Location: Periplasm

Pathway: glutathione metabolism (sulfur metabolism) in Pseudomonas sp. (strain A14).
